# Glioblastoma
Organism: Homo sapiens
Source: CSPA celltype, cell type

Members (477):
ABCA1, ABCA8, ABCB1, ABCC1, ABCC4, ABCC5, ABI3BP, ACAA1, ACE, ACKR3, ACVR1, ADAM10, ADAM15, ADCY3, ADCY9, ADGRA2, ADGRA3, ADGRE2, ADGRE5, ADGRF1, ADGRG1, ADGRL2, ADORA1, AKAP11, ALCAM, ALPL, AMIGO2, ANGPTL2, ANGPTL4, ANO6, ANPEP, ANTXR1, APLP2, APMAP, ASPH, ATG9A, ATP1B1, ATP1B3, ATP6AP1, ATP6V0A1, ATRN, AXL, BCAM, BGN, BMP1, BMPR2, BSG, BST2, BTN2A1, C1orf159
CA12, CACNA2D1, CADM1, CADM4, CCT4, CD109, CD151, CD274, CD276, CD28, CD302, CD34, CD40, CD44, CD46, CD47, CD55, CD58, CD59, CD63, CD69, CD70, CD82, CDCP1, CDH11, CDH13, CDH2, CDH4, CDH5, CDH6, CDSN, CEACAM1, CELSR1, CEMIP2, CHL1, CLCA2, CLDND1, CLEC1A, CLEC2B, CLMP, CLPTM1, CLU, CMKLR1, CNNM4, COL1A1, COL1A2, COL6A1, COL6A2, COL6A3, COLEC12
CP, CPD, CPM, CSF1, CSPG4, CTSD, CXCL16, DAG1, DCBLD1, DCBLD2, DCHS1, DDR2, DMTF1, DNASE1L1, DPP4, DSG2, ECE1, EDNRA, EFNA4, EFNA5, EFNB1, EFNB2, EFNB3, EGFR, ELFN1, ELFN2, EMC1, EMILIN1, EMP1, EMP3, ENG, ENPP1, ENTPD2, EPHA2, EPHA3, EPHA5, EPHB1, EPHB2, EPHB3, EPHB4, EVI2A, EXTL3, F2R, F3, FAM171A1, FAM171A2, FAM234A, FAP, FAT1, FAT4
FBN1, FGA, FGFR1, FGFRL1, FGL2, FKBP10, FLRT2, FN1, FREM2, GALNT5, GBA1, GFRA1, GFRA2, GGT1, GGT5, GLG1, GLT8D1, GNPTAB, GOLIM4, GOLM1, GOLM2, GPC1, GPNMB, GPR155, GPR176, GPR39, GREM1, GRID1, GRIK3, GUSB, HEG1, HLA-DPA1, HLA-F, HMCN1, HS2ST1, HSP90B1, HSPG2, HYAL2, HYOU1, ICAM1, ICAM5, ICOSLG, IFNAR1, IFNAR2, IFNGR1, IGDCC4, IGF1R, IGF2R, IGFBP3, IGSF3
IGSF8, IL13RA2, IL17RA, IL17RD, IL1RAP, IL6ST, INSR, ITGA1, ITGA10, ITGA11, ITGA2, ITGA2B, ITGA3, ITGA4, ITGA5, ITGA6, ITGA7, ITGA9, ITGAV, ITGB1, ITGB3, ITGB5, ITGB8, JAG1, JAM2, JAM3, KIAA1549, KIRREL1, KITLG, L1CAM, LAMA4, LAMA5, LAMB1, LAMC1, LAMP1, LAMP2, LGALS3BP, LIPG, LMAN2, LMBRD1, LMBRD2, LNPEP, LRP1, LRP1B, LRPAP1, LRRC15, LRRC4B, LRRC8A, LRRN4CL, LSAMP
LTBP1, LTBR, LY75, M6PR, MCAM, MDGA1, MEGF8, MET, MFAP4, MFGE8, MICA, MILR1, MME, MOXD1, MPZL1, MRC2, MRGPRF, MXRA5, MXRA8, NCAM1, NCAM2, NCEH1, NCSTN, NECTIN1, NECTIN2, NECTIN3, NEGR1, NEO1, NFASC, NLGN1, NLGN4X, NOTCH1, NPC1, NPR2, NPTN, NPTX1, NRCAM, NRP1, NRP2, NT5E, NTM, NTNG1, NTRK1, NTSR1, OPCML, OSMR, PACC1, PARM1, PCDH1, PCDH18
PCDH20, PCDH7, PCDH9, PCDHA10, PCDHGA8, PCDHGA9, PCDHGB1, PCDHGB7, PCDHGC3, PCDHGC5, PCYOX1, PDCD1LG2, PDE4B, PDGFRA, PDGFRB, PECAM1, PIEZO1, PIGS, PLA2R1, PLAU, PLAUR, PLD3, PLOD1, PLOD2, PLOD3, PLPP2, PLTP, PLXDC1, PLXNA1, PLXNA3, PLXNA4, PLXNB1, PLXNB2, PLXNB3, PLXNC1, PLXND1, PON2, POSTN, PRNP, PROCR, PRSS23, PTCH1, PTGER2, PTGFRN, PTGIR, PTK7, PTPRF, PTPRG, PTPRJ, PTPRK
PTPRM, PTPRS, PTPRZ1, PVR, RECK, RNF149, ROBO1, RPN1, RTN4R, RYK, S1PR2, S1PR3, SCARA3, SCARB1, SCARB2, SCN2A, SDK1, SDK2, SEL1L, SEMA4D, SEMA5A, SEMA7A, SERPINE2, SGCB, SGCD, SGCE, SIRPA, SIRPB1, SLC11A2, SLC12A2, SLC12A9, SLC14A1, SLC19A1, SLC19A2, SLC1A3, SLC1A4, SLC1A5, SLC22A23, SLC22A4, SLC22A5, SLC23A2, SLC26A2, SLC29A1, SLC2A1, SLC2A13, SLC38A1, SLC39A10, SLC39A14, SLC39A6, SLC3A2
SLC43A3, SLC44A2, SLC45A4, SLC46A1, SLC4A7, SLC5A3, SLC6A6, SLC6A8, SLC6A9, SLC7A1, SLC9A1, SLC9A7, SLCO3A1, SLIT2, SLITRK2, SLITRK6, SMPD1, SORT1, SPPL2B, SQOR, STT3A, STT3B, SULF2, SUN2, SUSD2, SV2A, SYPL1, TBXA2R, TENM1, TENM2, TENM3, TENM4, TFPI, TFRC, TGFB1, THBD, THBS1, THBS2, THSD1, THSD7A, THY1, TIMP1, TLR4, TM9SF3, TMED4, TMED9, TMEM132A, TMEM132B, TMEM200B, TMEM200C
TMEM245, TMEM248, TMEM26, TMEM30A, TMEM63B, TMEM9, TMEM94, TNC, TPBG, TSPAN13, TSPAN3, TSPAN6, TTYH3, TXNDC15, TYRO3, ULBP2, UNC5B, VASN, VCAM1, VCAN, VIPR1, VNN1, VSIG10, VSTM4, WNT5A, ZNF844, ZP4